MNXR173867: stemod-13(17)-ene,NADPH:oxygen 19-oxidoreductase

Reaction: 3 H(+) + stemod-13(17)-ene + 3 O2 + 3 NADPH = syn-Stemoden-19-oate + 3 NADP(+) + 4 H2O
Mass and charge balanced.
Compounds:
- H(+) (MNXM1; mnx:PROTON), H, charge 1, SMILES [H+]
- stemod-13(17)-ene (MNXM4830; chebi:50068), C20H32, charge 0, SMILES C=C1CC[C@@]23C[C@@H]1C[C@@H]2CC[C@H]1C(C)(C)CCC[C@@]13C
- O2 (MNXM735438; chebi:15379), O2, charge 0, SMILES O=O
- NADPH (MNXM738702; chebi:57783), C21H26N7O17P3, charge -4, SMILES NC(=O)C1=CN([C@@H]2O[C@H](COP(=O)([O-])OP(=O)([O-])OC[C@H]3O[C@@H](N4C=NC5=C4N=CN=C5N)[C@H](OP(=O)([O-])[O-])[C@@H]3O)[C@@H](O)[C@H]2O)C=CC1
- syn-Stemoden-19-oate (MNXM21947; keggC:C20208), C20H30O2, charge 0, SMILES C=C1CC[C@@]23C[C@@H]1C[C@@H]2CC[C@@H]1[C@]3(C)CCC[C@]1(C)C(=O)O
- NADP(+) (MNXM5; chebi:58349), C21H25N7O17P3, charge -3, SMILES NC(=O)C1=CC=C[N+]([C@@H]2O[C@H](COP(=O)([O-])OP(=O)([O-])OC[C@H]3O[C@@H](N4C=NC5=C4N=CN=C5N)[C@H](OP(=O)([O-])[O-])[C@@H]3O)[C@@H](O)[C@H]2O)=C1
- H2O (WATER; mnx:WATER), H2O, charge 0, SMILES [H]O[H]
EC numbers: 1.14.13.144 (Transferred entry: 1.14.14.111)

The same reaction in each source database:
- ModelSEED rxn16759 (stemod-13(17)-ene,NADPH:oxygen 19-oxidoreductase; R09921): 3 NADPH + 3 O2 + 2 H+ + Stemod-13(17)-ene = 4 H2O + 3 NADP + syn-Stemoden-19-oate
